# Oral cavity
Organism: Homo sapiens
Source: PanglaoDB, organ

Members (12):
- CNN1, KRT14, KRT17, MUCL1, MYH11, OPRPN, P02815, P18761, PIP, Q6JHY2, Q6PZE0, THBS1